LINC02352 (Homo sapiens): relations recorded in Comparative Toxicogenomics Database

LINC02352 is affected by formaldehyde [PMID 27905399].